Defective visual phototransduction due to OPN1LW loss of function

Organism: Homo sapiens
Source: Reactome R-HSA-9918450

Parent pathway: Retinoid cycle disease events

Blue cone monochromatism (BCM) is a rare X-linked congenital cone dysfunction characterized by the absence of functional long wavelength-sensitive (red) and medium wavelength-sensitive (green) cones in the retina. Colour discrimination is severely impaired from birth, and vision is derived from the preserved short wavelength-sensitive (blue) cones and rod photoreceptors. BCM typically presents with reduced visual acuity, pendular nystagmus, photophobia and patients often have myopia. BCM affects approximately 1 in 100,000 individuals and can be caused by loss-of-function mutations in the OPN1LW gene (see review Gardner et al. 2009).
Defects in OPN1LW also cause partial colorblindness, protan series (CBP, protanopia; MIM:303900) due to non-functional red cones (Ueyama et al. 2002).
PMID: 12051694, 20579627

Steps:

1. Defective OPN1LW does not bind 11cRAL
Normal human colour vision is trichromatic, based on 3 types of cones that are maximally sensitive to light at approximately 420 nm (blue cones), 530 nm (green cones), and 560 nm (red cones). Neural circuits compare light absorbed by these 3 cone types to perceive those primary colours and combinations of them. Colour vision deficiencies result from genetic mutations that affect the expression of the full complement of cone photoreceptors and are classified by severity of deficiency.
Anomolous trichromacy is the mildest form. Although affected individuals express all three cones, the way the cones process the primary colours is aberrant so discriminating various colours is difficult. Anomolous trichromacy is subdivided into protanomaly (affects red cones), deuteranomaly (affects green cones) and tritanomaly (affects blue cones). Dichromacy is the next severest colour vision deficiency. Dichromats have reduced colour vision based on the use of only 2 types of cone photoreceptors. Dichromacy is subdivided into protanopia (no functional red cones), deuteranopia (no functional green cones) and tritanopia (no functional blue cones). Monochromacy is the severest form of colour vision deficiency in which colour discrimination is absent due to dysfunctional or non-functional cones. All vision is therefore mediated by rods which otherwise usually function only in night conditions (see reviews Deeb 2005, Simunovic 2010).
Blue cone monochromatism (BCM) is a rare X-linked congenital cone dysfunction characterized by the absence of functional long wavelength-sensitive (red) and medium wavelength-sensitive (green) cones in the retina. Colour discrimination is severely impaired from birth, and vision is derived from the preserved short wavelength-sensitive (blue) cones and rod photoreceptors. BCM typically presents with reduced visual acuity, pendular nystagmus, photophobia and patients often have myopia. BCM affects approximately 1 in 100,000 individuals (see review Gardner et al. 2009). The mutation C203R causes non-functional green and red cones by misfolding and retention of the protein in the endoplasmic reticulum. Two other mutation that abolish function of OPN1LW like C203R are R247* and P307L (Nathans et al. 1989, Nathans et al. 1993, Reyniers et al. 1995).
Defects in OPN1LW cause partial colorblindness, protan series (CBP, protanopia; MIM:303900) due to non-functional red cones. The mutation G338E causes CBP (Ueyama et al. 2002).
Failed reaction: it does not take place, and no products form. Normal inputs: 11cRAL [cytosol] + OPN1LW LOF variants [photoreceptor disc membrane]
Where:
  11cRAL = 11-cis-retinal
  OPN1LW LOF variants = any of OPN1LW G338E, OPN1LW variants (BCM)
  OPN1LW variants (BCM) = any of OPN1LW C203R, OPN1LW P307L, OPN1LW R247*
PMID: 2788922, 8666378, 15811001, 19927164, 12051694, 8213841

Genes (1): OPN1LW